Reactions and enzymes of one metabolic pathway
- medium-chain acyl-CoA ligase (EC 6.2.1.2) [Homo sapiens ACSM2A, ACSM2B, ACSF2, ACSL3, ACSL6, ACSM1, ACSM3, ACSM4, ACSM5, ACSM6; Mus musculus Acsf2, Acsl3, Acsl6, Acsm1, Acsm2, Acsm3, Acsm4, Acsm5; Arabidopsis thaliana AAE11, AAE7]; 4-hydroxybenzoate-CoA ligase (EC 6.2.1.27) [Arabidopsis thaliana 4CLL6]; phenylacetate-CoA ligase (EC 6.2.1.30) [Escherichia coli K-12 paaK]: ATP + phenylacetate + CoA = AMP + diphosphate + phenylacetyl-CoA
   note: natural substrates
   ids: KEGG R02539; MetaCyc RXN-10819; SABIO-RK 2458; BRENDA BR48383
- acetyl-CoA C-acyltransferase (EC 2.3.1.16) [Homo sapiens HADHB, SCP2, ACAA1, ACAA2; Mus musculus Hadhb, Scp2, Acaa1a, Acaa1b, Acaa2; Saccharomyces cerevisiae S288C POT1; Escherichia coli K-12 fadA, fadI; Arabidopsis thaliana KAT1, PED1, KAT5; Bacillus subtilis subsp. subtilis str. 168 fadA]; 3-oxoadipyl-CoA thiolase (EC 2.3.1.174) [Escherichia coli K-12 paaJ]: succinyl-CoA + acetyl-CoA = CoA + 3-oxoadipyl-CoA
   note: natural substrates
   ids: KEGG R00829; MetaCyc RXN-3641; SABIO-RK 1170; BRENDA BR48623
- enoyl-CoA hydratase (EC 4.2.1.17) [Homo sapiens HADHA, ECHS1, EHHADH; Mus musculus Hadha, Echs1, Ehhadh; Escherichia coli K-12 fadB, fadJ, paaF; Arabidopsis thaliana AIM1, ECHIA, At4g16800, MFP2; Bacillus subtilis subsp. subtilis str. 168 fadB]: 5-Carboxy-2-pentenoyl-CoA + H2O <=> (3S)-3-Hydroxyadipyl-CoA
   note: natural substrates
   ids: KEGG R06942; MetaCyc RXN-2425; BRENDA BS417838
- phenylacetyl-CoA 1,2-epoxidase (EC 1.14.13.149) [Escherichia coli K-12 paaA]: phenylacetyl-CoA + NADPH + H+ + O2 = 2-(1,2-epoxy-1,2-dihydrophenyl)acetyl-CoA + NADP+ + H2O
   note: natural substrates
   ids: MetaCyc RXN0-2042; BRENDA BR49984
- 3-hydroxybutyryl-CoA dehydrogenase (EC 1.1.1.157) [Bacillus subtilis subsp. subtilis str. 168 mmgB]; 3-hydroxyacyl-CoA dehydrogenase (EC 1.1.1.35) [Homo sapiens EHHADH, HSD17B10, HADH; Mus musculus Ehhadh, Hsd17b10, Hadh; Escherichia coli K-12 fadB, fadJ; Arabidopsis thaliana AIM1, MFP2; Bacillus subtilis subsp. subtilis str. 168 fadN]: (3S)-3-hydroxyadipyl-CoA + NAD+ = 3-oxoadipyl-CoA + NADH + H+
   note: natural substrates
   ids: KEGG R06941; MetaCyc RXN0-2044; BRENDA BS417822
- 2-(1,2-epoxy-1,2-dihydrophenyl)acetyl-CoA isomerase (EC 5.3.3.18) [Escherichia coli K-12 paaG]: 2-(1,2-epoxy-1,2-dihydrophenyl)acetyl-CoA = 2-oxepin-2(3H)-ylideneacetyl-CoA
   note: natural substrates
   ids: MetaCyc RXN0-6510; BRENDA BR50000
- oxepin-CoA hydrolase (EC 3.3.2.12) [Escherichia coli K-12 paaZ]: 2-oxepin-2(3H)-ylideneacetyl-CoA + H2O = 3-oxo-5,6-dehydrosuberyl-CoA semialdehyde
   note: natural substrates
   ids: MetaCyc RXNMETA-12671; BRENDA BR49842,BS417449
- 3-oxo-5,6-dehydrosuberyl-CoA semialdehyde dehydrogenase (EC 1.2.1.91) [Escherichia coli K-12 paaZ]: 3-oxo-5,6-dehydrosuberyl-CoA semialdehyde + NADP+ + H2O = 3-oxo-5,6-dehydrosuberyl-CoA + NADPH + H+
   note: natural substrates
   ids: MetaCyc RXNMETA-12672; BRENDA BR49826
Gene names in square brackets are Swiss-Prot proteins with that EC number.

Pathway: phenylacetate degradation (aerobic) (BRENDA pathway; reactions matched in BKMS-react)